BCH2 (SGD:S000001735)
GO-CAM causal activity model. Organism: Saccharomyces cerevisiae S288C.

Annotated activities:
- BCH2 has no recorded molecular function [GO_REF:0000015]
- BCH2 acts in Golgi to plasma membrane transport [PMID 16498409]
- BCH2 acts in chitin biosynthetic process [PMID 16498409]
Other statements:
- BCH2 (located in mitochondrion) [PMID 14576278]
- BCH2 (located in trans-Golgi network transport vesicle) [PMID 16498409]
- BCH2 (part of exomer complex) [PMID 17000877]